Hfm1 (MGI:MGI:3036246)
Organism: Mus musculus
Type: Gene Ontology causal activity model

Annotated activities:
- Hfm1 acts causally upstream of or within resolution of meiotic recombination intermediates (occurs in spermatocyte) [PMID 23555294]